TDA7 (SGD:S000005120)
GO-CAM causal activity model. Organism: Saccharomyces cerevisiae S288C.

Annotated activities:
- TDA7 has no recorded biological process [no data found: GO_REF:0000015]
- TDA7 has no recorded molecular function [no data found: GO_REF:0000015]
Other statements:
- TDA7 (located in fungal-type vacuole) [high throughput direct assay: PMID 14562095]